Signed pathway graph from Reactome. Organism: Homo sapiens.

- TPN activates or gives rise to (+) 6-Phospho-D-glucono-1,5-lactone; D-Ribulose 5-phosphate; H+; TPNH; CO2
- alpha-D-Glucose 6-phosphate activates or gives rise to (+) TPNH; 6-Phospho-D-glucono-1,5-lactone; H+
- transketolase dimer activates or gives rise to (+) Sedoheptulose 7-phosphate; Neuberg ester; D-Xylulose 5-phosphate
- RPE activates or gives rise to (+) D-Ribulose 5-phosphate; D-Xylulose 5-phosphate
- RPIA activates or gives rise to (+) D-Ribulose 5-phosphate; Ribose 5-phosphate
- TALDO1 activates or gives rise to (+) D-Erythrose 4-phosphate; Sedoheptulose 7-phosphate
- G6PD dimer activates or gives rise to (+) 6-Phospho-D-glucono-1,5-lactone
- 6-Phospho-D-glucono-1,5-lactone activates or gives rise to (+) 6-Phospho-D-gluconate
- G6PD tetramer activates or gives rise to (+) H+
- H2O activates or gives rise to (+) 6-Phospho-D-gluconate
- PGD activates or gives rise to (+) CO2
- PGLS activates or gives rise to (+) 6-Phospho-D-gluconate
- 6-Phospho-D-gluconate activates or gives rise to (+) D-Ribulose 5-phosphate; H+; TPNH; CO2
- D-Ribulose 5-phosphate activates or gives rise to (+) D-Xylulose 5-phosphate; Ribose 5-phosphate
- Ribose 5-phosphate activates or gives rise to (+) D-Ribulose 5-phosphate; D-Glyceraldehyde 3-phosphate; Sedoheptulose 7-phosphate
- D-Glyceraldehyde 3-phosphate activates or gives rise to (+) Neuberg ester; Ribose 5-phosphate; D-Erythrose 4-phosphate; D-Xylulose 5-phosphate
- D-Xylulose 5-phosphate activates or gives rise to (+) Sedoheptulose 7-phosphate; D-Ribulose 5-phosphate; D-Glyceraldehyde 3-phosphate; Neuberg ester
- Neuberg ester activates or gives rise to (+) D-Erythrose 4-phosphate; D-Xylulose 5-phosphate; D-Glyceraldehyde 3-phosphate; Sedoheptulose 7-phosphate
- Sedoheptulose 7-phosphate activates or gives rise to (+) Neuberg ester; D-Erythrose 4-phosphate; Ribose 5-phosphate; D-Xylulose 5-phosphate
- D-Erythrose 4-phosphate activates or gives rise to (+) Neuberg ester; D-Glyceraldehyde 3-phosphate; Sedoheptulose 7-phosphate

Genes (6): G6PD, PGD, PGLS, RPE, RPIA, TALDO1

Pathway: Pentose phosphate pathway (hexose monophosphate shunt)